CDK5
Organism: Homo sapiens
Identifier: Q00535
Protein name: Cyclin-dependent kinase 5

Regulation collected from pathway and interaction resources:
1. ABL1 (Tyrosine-protein kinase ABL1) activates CDK5 [BEL-Large-Corpus, CA1, Cui2007, HPRD, HPRD-phos, NCI-PID, PhosphoPoint, PhosphoSite, REACH, RLIMS-P, SIGNOR, SPIKE, Sparser, Wang, dbPTM, iPTMnet, phosphoELM; PMID 11113134, 12372285, 16497976, 18691976, 19413330, 19901323, 20068231, 10896159, 14757045, 15689152, 9038181, 11583627, 15212693, 19700222, 23348931, 24600352, 24975575, 26944284, 28646794, 29063113, 30505273, 31327290, 33396266, 20841568, 18083107, 19369195, 19534553, 19690332]
2. CDK5R1 (Cyclin-dependent kinase 5 activator 1) activates CDK5 [BioGRID, DIP, ELM, HINT, HPRD, IntAct, KEGG, Lit-BM-17, SIGNOR, SPIKE, Wang; PMID 11389014, 28637746, 11583627, 20133653, 21220307, 17121855, 10604467, 14521924, 15689152, 16039528, 23543736, 25331900, 31319193, 33961781, 35143203, 8090221, 12223541, 15890360, 17036052, 17591690, 17762160, 22654103, 23602568, 23979715, 26186194, 15013773, 10903889, 16189514]
3. FYN (Tyrosine-protein kinase Fyn) activates CDK5 [HPRD, HPRD-phos, KEGG, PhosphoPoint, PhosphoSite, REACH, SIGNOR, Sparser, iPTMnet, phosphoELM; PMID 12372285, 16497976, 18691976, 19413330, 19901323, 20068231, 10896159, 14757045, 9038181, 20506281, 24872417, 29063113]
4. CDK5 (Cyclin-dependent kinase 5) acts on CDK5 [DIP, HINT, HPRD, Lit-BM-17, NetPath, PhosphoSite; PMID 11583627, 15689152, 22889803, 35143203, 10896159, 12372285, 14757045, 9038181, 23602568, 18625302, 30217452]
5. CABLES1 (CDK5 and ABL1 enzyme substrate 1) acts on CDK5 [HINT, HPRD, IntAct, REACH, SIGNOR, Sparser; PMID 20559324, 25852190, 32707033, 33961781, 10896159, 11733001, 11955625, 24975575]
6. APP (Amyloid-beta precursor protein) acts on CDK5 [HINT, HPRD, SIGNOR, Sparser; PMID 21832049, 10936190, 15178331, 8764598, 19700222]
7. CDK7 (Cyclin-dependent kinase 7) activates CDK5 [REACH, SIGNOR, Sparser; PMID 10896159, 14586172, 19399237]
8. CSNK1A1 (Casein kinase I isoform alpha) activates CDK5 [HPRD, Kinexus, PhosphoPoint, PhosphoSite, SIGNOR, iPTMnet, phosphoELM; PMID 10500146, 16651438, 9038181]
9. SRC (Proto-oncogene tyrosine-protein kinase Src) acts on CDK5 [HPRD, REACH, Sparser; PMID 10544291, 21442427, 33445784]
10. NTRK2 (BDNF/NT-3 growth factors receptor) acts on CDK5 [REACH, RLIMS-P, Sparser, iPTMnet; PMID 17341134, 28316897]
11. PRKCD (Protein kinase C delta type) inhibits CDK5 [REACH, SIGNOR, Sparser; PMID 29511352, 33396266]
12. BDNF (Neurotrophic factor BDNF precursor form) activates CDK5 [REACH, Wang; PMID 17341134]
13. CAPN1+CAPNS1 complex activates CDK5 [SPIKE; PMID 19151707]
14. CDK5R2 (Cyclin-dependent kinase 5 activator 2) activates CDK5 [HPRD, Wang; PMID 10683146]
15. CSNK1A1L (Casein kinase I isoform alpha-like) acts on CDK5 [PhosphoPoint, PhosphoSite; PMID 10500146]
16. CSNK1D (Casein kinase I isoform delta) activates CDK5 [HPRD, PhosphoPoint, PhosphoSite, SIGNOR, Wang, iPTMnet, phosphoELM; PMID 10500146]
17. CSNK1E (Casein kinase I isoform epsilon) acts on CDK5 [PhosphoPoint, PhosphoSite; PMID 10500146]
18. CSNK1G1 (Casein kinase I isoform gamma-1) acts on CDK5 [PhosphoPoint, PhosphoSite; PMID 10500146]
19. CSNK1G2 (Casein kinase I isoform gamma-2) acts on CDK5 [HPRD, PhosphoPoint, PhosphoSite, phosphoELM; PMID 10500146]
20. CSNK1G3 (Casein kinase I isoform gamma-3) acts on CDK5 [PhosphoPoint, PhosphoSite; PMID 10500146]
21. PPP1R1B (Protein phosphatase 1 regulatory subunit 1B) inhibits CDK5 [Cui2007, HPRD, Wang; PMID 10604473]
22. STX1A (Syntaxin-1A) activates CDK5 [HPRD, Wang; PMID 9478941]
23. Signalling regulators without a cited paper, each acts on CDK5: A0A173G4P4 [iPTMnet]; TTBK2, VRK1, VRK2, VRK3 [HPRD, PhosphoSite, phosphoELM]
24. Signalling regulators without a cited paper, each activates CDK5: CAPN1, CAPNS1, EFNA5, EPHA3, EPHA5, EPHA6, EPHA7, FOSB, JUND, NRG1, RAC1, SMURF1, SUCLA2, TRIM25 [Wang]; EPHA4 [Wang, iPTMnet]; SLK, SYNM [KEGG]; TTBK1 [HPRD, PhosphoSite, Wang, phosphoELM]
25. AR (Androgen receptor) induces transcription of CDK5 [ExTRI, HTRIdb; PMID 23941877, 20610535]
26. FOSB (Protein FosB) induces transcription of CDK5 [ExTRI, GEREDB, NTNU.Curated; PMID 11268215, 16242410]
27. SP1 (Transcription factor Sp1) induces transcription of CDK5 [NTNU.Curated; PMID 19437621]
28. SP3 (Transcription factor Sp3) induces transcription of CDK5 [NTNU.Curated; PMID 19437621]
29. Transcription factors without a cited paper, each regulates transcription of CDK5: EGR1 [PAZAR, RegNetwork, TRED, DoRothEA confidence A]
30. Small molecules without a cited paper, each acts on CDK5: 5330286 [CancerDrugsDB]
31. Phosphorylation at Tyr15 by ABL1 [BEL-Large-Corpus, HPRD, KEA, NCI-PID, PhosphoSite, REACH, RLIMS-P, SIGNOR, Sparser, dbPTM, phosphoELM; PMID 12372285, 16497976, 18691976, 19413330, 19901323, 20068231, 10896159, 14757045, 15689152, 9038181, 11583627, 15212693, 19700222, 23348931, 24600352, 24975575, 26944284, 28646794, 29063113, 30505273, 31327290, 33396266, 18083107, 19369195, 19534553, 19690332]; FYN [HPRD, KEA, PhosphoSite, REACH, SIGNOR, Sparser, phosphoELM; PMID 12372285, 16497976, 18691976, 19413330, 19901323, 20068231, 10896159, 14757045, 9038181, 20506281, 24872417, 29063113]; CDK5 [KEA; PMID 10896159, 12372285, 14757045, 9038181]
32. Phosphorylation at Ser47 by CDK5 [PhosphoSite]
33. Phosphorylation at Thr77 by PRKCD [PhosphoSite, REACH, SIGNOR, Sparser; PMID 29511352, 33396266]
34. Phosphorylation at Ser159 by CDK7 [REACH, SIGNOR, Sparser; PMID 10896159, 14586172, 19399237]; CSNK1D [HPRD, KEA, PhosphoSite, SIGNOR, phosphoELM; PMID 10500146]; CSNK1A1 [HPRD, KEA, PhosphoSite, SIGNOR, phosphoELM; PMID 10500146]; CSNK1G2 [HPRD, KEA, PhosphoSite, phosphoELM; PMID 10500146]; CSNK1A1L [KEA; PMID 10500146]; CSNK1E [KEA; PMID 10500146]; CSNK1G1 [KEA; PMID 10500146]; CSNK1G3 [KEA; PMID 10500146]; TTBK2 [HPRD, PhosphoSite, phosphoELM]; TTBK1 [HPRD, PhosphoSite, phosphoELM]; VRK1 [HPRD, PhosphoSite, phosphoELM]; VRK2 [HPRD, PhosphoSite, phosphoELM]; VRK3 [HPRD, PhosphoSite, phosphoELM]
35. Binding partners, no direction known: CCNB1 [HINT, IntAct, Wang; PMID 25852190, 32707033, 33961781, 35271311]; CCND3 [HINT, HuRI, IntAct; PMID 33961781, 34591612, 32296183]; CCNI [HINT, HuRI, IntAct; PMID 25852190, 33961781, 32296183]; SPDYE4 [HINT, HuRI, IntAct; PMID 35016035, 32296183]; STX3 [CA1, Cui2007, Wang; PMID 9478941]

Intercellular roles and location: intracellular, plasma membrane, receptor, transmembrane
SIGNOR pathways: Dopaminergic Synapse
NetPath pathways: Androgen receptor (AR); Brain-derived neurotrophic factor (BDNF); Epidermal growth factor receptor (EGFR); Interleukin-6 (IL-6); Leptin; Tumor necrosis factor (TNF) alpha
SignaLink pathways: Receptor tyrosine kinase